Iron-sulfur cluster biosynthesis in Escherichia coli O157:H7

Class: Cofactor biosynthesis

Member: Cysteine desulfurase IscS, gene iscS (Z3797), UniProt P0A6B9, EC 2.8.1.7
  (sulfur carrier)-H + L-cysteine = (sulfur carrier)-SH + L-alanine [RHEA:43892]
  Cofactors: pyridoxal 5'-phosphate
  Location: Cytoplasm
  Function: Master enzyme that delivers sulfur to a number of partners involved in Fe-S cluster assembly, tRNA modification or cofactor biosynthesis (biotin, thiamine, molybdopterin). Catalyzes the removal of elemental sulfur and selenium atoms from cysteine and selenocysteine to produce alanine, then delivers the sulfur to an acceptor protein such as CyaY, IscU, IscX, MoaD/MoeB, ThiI, or TusA. Transfers sulfur to acceptor proteins via a transpersulfidation reaction; the flexibility of the persulfide sulfur-carrying Cys-328 allows it to reach different partners docked on the homodimer surface. May function as a selenium delivery protein in the pathway for the biosynthesis of selenophosphate.
  Evidence for the pathway: curator inference (PMID:20404999)
Member: Cysteine desulfuration protein SufE, gene sufE (Z2707), UniProt Q7ADI5
  Location: Cytoplasm
  Function: Participates in cysteine desulfuration mediated by SufS. Cysteine desulfuration mobilizes sulfur from L-cysteine to yield L-alanine and constitutes an essential step in sulfur metabolism for biosynthesis of a variety of sulfur-containing biomolecules. Functions as a sulfur acceptor for SufS, by mediating the direct transfer of the sulfur atom from the S-sulfanylcysteine of SufS, an intermediate product of cysteine desulfuration process.
  Evidence for the pathway: by sequence model
Member: Cysteine desulfurase, gene sufS (Z2708), UniProt Q7ADI4, EC 2.8.1.7, 4.4.1.16
  (sulfur carrier)-H + L-cysteine = (sulfur carrier)-SH + L-alanine [RHEA:43892]
  L-selenocysteine + AH2 = hydrogenselenide + L-alanine + A + H(+) [RHEA:11632]
  Cofactors: pyridoxal 5'-phosphate
  Location: Cytoplasm
  Evidence for the pathway: by sequence model
